Pathway figure: Modes of surface protein regulation in response to glucose
Paper: A glucose-starvation response governs endocytic trafficking and eisosomal retention of surface cargoes in budding yeast. Kamilla M. E. Laidlaw, et al. J Cell Sci. 2021 Jan 15;134(2):jcs257733. PMC7860119, F8
Candidate Homo sapiens genes, from OCR of the figure and alias matching: SERPINB4, SNAP91, CXCL9, RFTN1

Caption: Model for modes of surface protein regulation in response to glucose. Schematic diagram shows the regulation of cell surface membrane protein cargoes in response to glucose starvation. When cells have access to glucose for maximal growth, internalisation occurs at a basal level through Mig1 (and Mig2) repression of endocytic adaptor genes YAP1801/YAP1802. Whilst resident at the surface, nutrient transporters diffuse in and out of eisosomes. The expression of many eisosome genes are repressed in glucose conditions (left). Following glucose starvation, Mig1 translocates from the nucleus, resulting in increased expression of YAP1801/YAP1802, which triggers increased cargo endocytosis and ubiquitin-mediated trafficking through the multivesicular body (MVB) pathway to the lysosome for degradation (right). Although most nutrient transporters are degraded following glucose starvation, a small reserve pool is sequestered in eisosomes, which are transcriptionally activated during starvation. Efficient cargo retention relies on Ygr130c, and eisosomes that specifically retain cargo during glucose starvation exhibit biochemical and biophysical changes in Pil1. This reserve pool of eisosomally retained nutrient transporters can be deployed upon a return to glucose-replete conditions for efficient recovery following the period of glucose starvation.
